Cyclohexanones
Mus musculus, Comparative Toxicogenomics Database, MeSH D003512

Interactions in context:
- Cyclohexanones binds to and results in increased activity of OR5D18 protein (PMID 21142015)
